Alkaloid biosynthesis in Lophophora williamsii (Peyote) (Echinocactus williamsii)

Class: Alkaloid biosynthesis

Member: Cytochrome P450 monooxygenase 76AD131, gene CYP76AD131, UniProt P0DXJ6, EC 1.14.-.-
  tyramine + reduced [NADPH--hemoprotein reductase] + O2 => dopamine + oxidized [NADPH--hemoprotein reductase] + H2O + H(+) [RHEA:80963] PMID:38835170
  3-methoxytyramine + reduced [NADPH--hemoprotein reductase] + O2 => 3,4-dihydroxy-5-methoxyphenethylamine + oxidized [NADPH--hemoprotein reductase] + H2O + H(+) [RHEA:80967] PMID:38835170
  Cofactors: heme
  Location: Membrane; Single-pass membrane protein
  Function: Cytochrome P450 monooxygenase participating in the biosynthesis of natural products derived from phenylethylamine, including mescaline, a natural hallucinogen potentially used in psychotherapeutic treatments (PubMed:38835170). Catalyzes the hydroxylation of tyramine to dopamine and of 3-methoxytyramine to 3,4-dihydroxy-5-methoxyphenethylamine (PubMed:38835170).
  Evidence for the pathway: experimental (PMID:38835170)
Member: Cytochrome P450 monooxygenase 76AD94, gene CYP76AD94, UniProt A0AA51VJB7, EC 1.14.-.-
  L-tyrosine + reduced [NADPH--hemoprotein reductase] + O2 => L-dopa + oxidized [NADPH--hemoprotein reductase] + H2O + H(+) [RHEA:81063] PMID:37675639
  Cofactors: heme
  Location: Membrane; Single-pass membrane protein
  Function: Cytochrome P450 monooxygenase participating in the biosynthesis of natural products derived from phenylethylamine, including mescaline, a natural hallucinogen potentially used in psychotherapeutic treatments (PubMed:37675639). Catalyzes the 3-hydroxylation of L-tyrosine to produce L-DOPA (PubMed:37675639). No activity toward tyramine (PubMed:37675639).
  Evidence for the pathway: experimental (PMID:37675639)
Member: N-methyltransferase, gene NMT, UniProt A0AA51VIL5, EC 2.1.1.27
  3-methoxytyramine + S-adenosyl-L-methionine => N-methyl-3-methoxytyramine + S-adenosyl-L-homocysteine + H(+) [RHEA:81003] PMID:37675639
  mescaline + S-adenosyl-L-methionine => N-methylmescaline + S-adenosyl-L-homocysteine + H(+) [RHEA:81035] PMID:37675639
  tyramine + S-adenosyl-L-methionine => N-methyltyramine + S-adenosyl-L-homocysteine + H(+) [RHEA:14865] PMID:37675639
  4-hydroxy-3,5-dimethoxyphenethylamine + S-adenosyl-L-methionine => N-methyl-4-hydroxy-3,5-dimethoxyphenethylamine + S-adenosyl-L-homocysteine + H(+) [RHEA:81027] PMID:37675639
  3-hydroxy-4,5-dimethoxyphenethylamine + S-adenosyl-L-methionine => N-methyl-3-hydroxy-4,5-dimethoxyphenethylamine + S-adenosyl-L-homocysteine + H(+) [RHEA:81019] PMID:37675639
  Evidence for the pathway: experimental (PMID:37675639)
Member: Tyramine N-methyltransferase 1, gene NMT1, UniProt A0AA51VIL7, EC 2.1.1.27
  tyramine + S-adenosyl-L-methionine => N-methyltyramine + S-adenosyl-L-homocysteine + H(+) [RHEA:14865] PMID:38835170
  N-methyltyramine + S-adenosyl-L-methionine => hordenine + S-adenosyl-L-homocysteine + H(+) [RHEA:80991] PMID:38835170
  dopamine + S-adenosyl-L-methionine => N-methyl-dopamine + S-adenosyl-L-homocysteine + H(+) [RHEA:80995] PMID:38835170
  N-methyl-dopamine + S-adenosyl-L-methionine => N,N-dimethyldopamine + S-adenosyl-L-homocysteine + H(+) [RHEA:80999] PMID:38835170
  3-methoxytyramine + S-adenosyl-L-methionine => N-methyl-3-methoxytyramine + S-adenosyl-L-homocysteine + H(+) [RHEA:81003] PMID:37675639, PMID:38835170
  N-methyl-3-methoxytyramine + S-adenosyl-L-methionine => N,N-dimethyl-3-methoxytyramine + S-adenosyl-L-homocysteine + H(+) [RHEA:81007] PMID:38835170
  3,4-dihydroxy-5-methoxyphenethylamine + S-adenosyl-L-methionine => N-methyl-3,4-dihydroxy-5-methoxyphenethylamine + S-adenosyl-L-homocysteine + H(+) [RHEA:81011] PMID:38835170
  N-methyl-3,4-dihydroxy-5-methoxyphenethylamine + S-adenosyl-L-methionine => N,N-dimethyl-3,4-dihydroxy-5-methoxyphenethylamine + S-adenosyl-L-homocysteine + H(+) [RHEA:81015] PMID:38835170
  3-hydroxy-4,5-dimethoxyphenethylamine + S-adenosyl-L-methionine => N-methyl-3-hydroxy-4,5-dimethoxyphenethylamine + S-adenosyl-L-homocysteine + H(+) [RHEA:81019] PMID:38835170
  N-methyl-3-hydroxy-4,5-dimethoxyphenethylamine + S-adenosyl-L-methionine => N,N-dimethyl-3-hydroxy-4,5-dimethoxyphenethylamine + S-adenosyl-L-homocysteine + H(+) [RHEA:81023] PMID:38835170
  4-hydroxy-3,5-dimethoxyphenethylamine + S-adenosyl-L-methionine => N-methyl-4-hydroxy-3,5-dimethoxyphenethylamine + S-adenosyl-L-homocysteine + H(+) [RHEA:81027] PMID:37675639, PMID:38835170
  N-methyl-4-hydroxy-3,5-dimethoxyphenethylamine + S-adenosyl-L-methionine => N,N-dimethyl-4-hydroxy-3,5-dimethoxyphenethylamine + S-adenosyl-L-homocysteine + H(+) [RHEA:81031] PMID:38835170
  mescaline + S-adenosyl-L-methionine => N-methylmescaline + S-adenosyl-L-homocysteine + H(+) [RHEA:81035] PMID:38835170
  N-methylmescaline + S-adenosyl-L-methionine => N,N-dimethylmescaline + S-adenosyl-L-homocysteine + H(+) [RHEA:81039] PMID:38835170
  Function: N-methyltransferase participating in the biosynthesis of natural products derived from phenylethylamine, including mescaline, a natural hallucinogen potentially used in psychotherapeutic treatments (PubMed:37675639, PubMed:38835170). Catalyzes the N-methylation of many substrates, including tyramine, N-methyltyramine, dopamine, N-methyl-dopamine, 3-methoxytyramine, N-methyl-3-methoxytyramine, 3,4-dihydroxy-5-methoxyphenethylamine, N-methyl-3,4-dihydroxy-5-methoxyphenethylamine, 3-hydroxy-4,5-dimethoxyphenethylamine, N-methyl-3-hydroxy-4,5-dimethoxyphenethylamine, 4-hydroxy-3,5-dimethoxyphenethylamine, N-methyl-4-hydroxy-3,5-dimethoxyphenethylamine, mescaline and N-methylmescaline (PubMed:37675639, PubMed:38835170).
  Evidence for the pathway: experimental (PMID:37675639, PMID:38835170)
Member: O-methyltransferase 1, gene OMT1, UniProt P0DXJ9, EC 2.1.1.-
  dopamine + S-adenosyl-L-methionine => 3-methoxytyramine + S-adenosyl-L-homocysteine + H(+) [RHEA:72255] PMID:38835170
  3,4-dihydroxy-5-methoxyphenethylamine + S-adenosyl-L-methionine => 4-hydroxy-3,5-dimethoxyphenethylamine + S-adenosyl-L-homocysteine + H(+) [RHEA:81043] PMID:38835170
  Evidence for the pathway: experimental (PMID:38835170)
Member: O-methyltransferase 10, gene OMT10, UniProt P0DXJ7, EC 2.1.1.-
  dopamine + S-adenosyl-L-methionine => 4-methoxytyramine + S-adenosyl-L-homocysteine + H(+) [RHEA:81047] PMID:38835170
  3,4-dihydroxy-5-methoxyphenethylamine + S-adenosyl-L-methionine => 3-hydroxy-4,5-dimethoxyphenethylamine + S-adenosyl-L-homocysteine + H(+) [RHEA:81051] PMID:38835170
  3-hydroxy-4,5-dimethoxyphenethylamine + S-adenosyl-L-methionine => mescaline + S-adenosyl-L-homocysteine + H(+) [RHEA:81055] PMID:38835170
  4-hydroxy-3,5-dimethoxyphenethylamine + S-adenosyl-L-methionine => mescaline + S-adenosyl-L-homocysteine + H(+) [RHEA:81059] PMID:38835170
  Evidence for the pathway: experimental (PMID:38835170)
Member: O-methyltransferase 11, gene OMT11, UniProt P0DXJ8, EC 2.1.1.-
  dopamine + S-adenosyl-L-methionine => 4-methoxytyramine + S-adenosyl-L-homocysteine + H(+) [RHEA:81047] PMID:38835170
  3,4-dihydroxy-5-methoxyphenethylamine + S-adenosyl-L-methionine => 3-hydroxy-4,5-dimethoxyphenethylamine + S-adenosyl-L-homocysteine + H(+) [RHEA:81051] PMID:38835170
  3-hydroxy-4,5-dimethoxyphenethylamine + S-adenosyl-L-methionine => mescaline + S-adenosyl-L-homocysteine + H(+) [RHEA:81055] PMID:38835170
  4-hydroxy-3,5-dimethoxyphenethylamine + S-adenosyl-L-methionine => mescaline + S-adenosyl-L-homocysteine + H(+) [RHEA:81059] PMID:38835170
  Function: O-methyltransferase participating in the biosynthesis of natural products derived from phenylethylamine, including mescaline, a natural hallucinogen potentially used in psychotherapeutic treatments (PubMed:38835170). Catalyzes the O-methylation of mescaline para hydroxyl groups, using dopamine, 3,4-dihydroxy-5-methoxyphenethylamine, 3-hydroxy-4,5-dimethoxyphenethylamine and 4-hydroxy-3,5-dimethoxyphenethylamine as substrates (PubMed:38835170).
  Evidence for the pathway: experimental (PMID:38835170)
Member: O-methyltransferase 12, gene OMT12, UniProt A0AA51Z0J6, EC 2.1.1.-
  4-hydroxy-3,5-dimethoxyphenethylamine + S-adenosyl-L-methionine => mescaline + S-adenosyl-L-homocysteine + H(+) [RHEA:81059] PMID:37675639
  dopamine + S-adenosyl-L-methionine => 4-methoxytyramine + S-adenosyl-L-homocysteine + H(+) [RHEA:81047] PMID:37675639
  3,4-dihydroxy-5-methoxyphenethylamine + S-adenosyl-L-methionine => 3-hydroxy-4,5-dimethoxyphenethylamine + S-adenosyl-L-homocysteine + H(+) [RHEA:81051] PMID:37675639
  N-methyl-4-hydroxy-3,5-dimethoxyphenethylamine + S-adenosyl-L-methionine => N-methylmescaline + S-adenosyl-L-homocysteine + H(+) [RHEA:84995] PMID:37675639
  Function: O-methyltransferase participating in the biosynthesis of natural products derived from phenylethylamine, including mescaline, a natural hallucinogen potentially used in psychotherapeutic treatments (PubMed:37675639). Catalyzes the O-methylation of dopamine, 4-hydroxy-3,5-dimethoxyphenethylamine, 4,5-dihydroxy-3-methoxyphenethylamine and N-methyl-4,5-dihydroxy-3-methoxyphenethylamine (PubMed:37675639). Also involved in the conversion of N-methyl-4-hydroxy-3,5-dimethoxyphenethylamine to N-methylmescaline (PubMed:37675639).
  Evidence for the pathway: experimental (PMID:37675639)
Member: O-methyltransferase 13, gene OMT13, UniProt A0AA51VKJ3, EC 2.1.1.-
  dopamine + S-adenosyl-L-methionine => 3-methoxytyramine + S-adenosyl-L-homocysteine + H(+) [RHEA:72255] PMID:37675639
  3,4-dihydroxy-5-methoxyphenethylamine + S-adenosyl-L-methionine => 4-hydroxy-3,5-dimethoxyphenethylamine + S-adenosyl-L-homocysteine + H(+) [RHEA:81043] PMID:37675639
  Function: O-methyltransferase participating in the biosynthesis of natural products derived from phenylethylamine, including mescaline, a natural hallucinogen potentially used in psychotherapeutic treatments (PubMed:37675639). Catalyzes the O-methylation of dopamine and 4,5-dihydroxy-3-methoxyphenethylamine (PubMed:37675639).
  Evidence for the pathway: experimental (PMID:37675639)
Member: O-methyltransferase 16, gene OMT16, UniProt A0AA51Z3S7, EC 2.1.1.-
  dopamine + S-adenosyl-L-methionine => 4-methoxytyramine + S-adenosyl-L-homocysteine + H(+) [RHEA:81047] PMID:37675639
  Evidence for the pathway: experimental (PMID:37675639)
Member: O-methyltransferase 5, gene OMT5, UniProt A0AA51VIM4, EC 2.1.1.-
  dopamine + S-adenosyl-L-methionine => 3-methoxytyramine + S-adenosyl-L-homocysteine + H(+) [RHEA:72255] PMID:37675639, PMID:38835170
  3,4-dihydroxy-5-methoxyphenethylamine + S-adenosyl-L-methionine => 4-hydroxy-3,5-dimethoxyphenethylamine + S-adenosyl-L-homocysteine + H(+) [RHEA:81043] PMID:38835170
  Function: O-methyltransferase participating in the biosynthesis of natural products derived from phenylethylamine, including mescaline, a natural hallucinogen potentially used in psychotherapeutic treatments (PubMed:37675639, PubMed:38835170). Catalyzes the O-methylation of mescaline meta hydroxyl groups, using dopamine and 3,4-dihydroxy-5-methoxyphenethylamine as substrates (PubMed:37675639, PubMed:38835170). Mediates also the conversion of 4,5-dihydroxy-3-methoxyphenethylamine to 4-hydroxy-3,5-dimethoxyphenethylamine (PubMed:37675639).
  Evidence for the pathway: experimental (PMID:37675639, PMID:38835170)
Member: L-tyrosine/L-DOPA decarboxylase 2, gene TyDC2, UniProt A0AA51Z3J4, EC 4.1.1.25, 4.1.1.28
  L-tyrosine + H(+) => tyramine + CO2 [RHEA:14345] PMID:37675639, PMID:38835170
  L-dopa + H(+) => dopamine + CO2 [RHEA:12272] PMID:37675639, PMID:38835170
  Cofactors: pyridoxal 5'-phosphate
  Evidence for the pathway: experimental (PMID:37675639, PMID:38835170)
